Pathway figure: Evidence- and consensus-based algorithm of first- and second-tier therapies for pediatric TBI management
Paper: Addressing Key Clinical Care and Clinical Research Needs in Severe Pediatric Traumatic Brain Injury: Perspectives From a Focused International Conference. Mirco Nacoti, et al. Front Pediatr. 2020;8:594425. PMC7849211, F1

Caption: Evidence- and consensus-based algorithm of first- and second-tier therapies for pediatric TBI management. (A) The algorithm includes several components, such as baseline care (black), an ICP pathway (yellow), a herniation pathway (green), a CPP pathway (orange), and a PbrO2pathway (purple). Solid lines identify the ICP and CPP pathways, reflecting their primary role, a dashed line identifies the PbrO2pathway, given the fact that it represents a monitoring and management option, which is less commonly used and has less literature support. The caregiver should integrate all available information and implement the guidelines within the context of each patient's unique response to various therapies to establish the optimal treatment regimen. If baseline care is insufficient to control ICP, then progression down the ICP and CPP pathways is indicated (solid black line). First tier interventions progressing down the ICP pathway include optimized baseline care with controlled mechanical ventilation with normocarbia and adequate oxygenation, elevation of the head of the bed, nutrition, and appropriate analgesia and sedation, followed cerebrospinal fluid drainage and the use of hyperosmolar therapy as directed by ICP, CPP, or PbrO2. Please see the published TBI management algorithm () and for details. The blue box indicates the need for second-tier therapy and represents the link to (B), which represents the treatment options for refractory intracranial hypertension when tier 1 approaches are insufficient. These therapies may be applied singularly, serially or in combinations. In addition, as shown, the management of refractory intracranial hypertension in the second-tier phase may be aided by the use of advanced monitoring. Data are not available on the number of patients treated with each of the first and second tier therapies given that even Guidelines-based care is highly center dependent. CBF, cerebral blood flow; CPP, cerebral perfusion pressure; CT, computed tomography; EEG, electroencephalogram; GCS, Glasgow Coma Scale; ICP, intracranial pressure; PbrO2, brain tissue partial pressure of oxygen; PRx, pressure reactivity index; TBI, Traumatic brain injury; TCD, transcranial Doppler ultrasonography. Graphical elaboration of text and Figures 1, 2 in ().
